An enzyme class
Reactions measured:
- O2 + 2 L-Ascorbate <-> 2 H2O + 2 Dehydroascorbate
- O2 + 2 L-Ascorbate <-> 2 H2O + 2 L-Dehydroascorbate

EC 1.10.3.3, L-ascorbate oxidase (SABIO-RK enzyme)
Other names: L-ascorbate:oxygen oxidoreductase; ascorbase; ascorbic acid oxidase; ascorbate oxidase; ascorbic oxidase; ascorbate dehydrogenase; L-ascorbic acid oxidase; AAO; L-ascorbate:O2 oxidoreductase; AA oxidase
Class: Oxidoreductases > Acting on diphenols and related substances as donors > With oxygen as acceptor